adam8a (ZFIN:ZDB-GENE-030616-622)
Organism: Danio rerio
Type: Gene Ontology causal activity model

Annotated activities:
- adam8a has metallopeptidase activity [direct assay: PMID 20605457]
- adam8a has protease binding; input selplg [physical interaction: PMID 20605457]